# O1a-O2a:*-S4a:C1c-C1c
KEGG reaction class RC00518 (atom-type changes at the reaction centre, the different atoms and the matched atoms)

[Substrate-product pairs]
(R)-Lactate / (R)-2-O-Sulfolactate
OA-6129 B1 / OA-6129 C

[Reactions]
(R)-2-O-Sulfolactate + H2O <=> (R)-Lactate + Sulfate (R01448)
3'-Phosphoadenylyl sulfate + OA-6129 B1 <=> Adenosine 3',5'-bisphosphate + OA-6129 C (R10751)

[Pathways]
Carbapenem biosynthesis (rn00332)
Biosynthesis of secondary metabolites (rn01110)

[Orthologs]
putative sulfotransferase [EC:2.8.2.-] (K18571)
